12-tungstophosphoric acid
Rattus norvegicus, Comparative Toxicogenomics Database, MeSH C519880

Interactions in context:
- 12-tungstophosphoric acid inhibits the reaction [Carbon Tetrachloride results in increased activity of XDH protein] (PMID 17727797)
- 12-tungstophosphoric acid inhibits the reaction [Thioacetamide results in increased activity of XDH protein] (PMID 17727797)
